# argininosuccinate lyase
KEGG ortholog K01755
Symbol: argH, ASL
EC: 4.3.2.1

## Reactions catalysed
* N-(L-Arginino)succinate <=> Fumarate + L-Arginine (R01086)

## Pathways
* Arginine biosynthesis (map00220)
* Alanine, aspartate and glutamate metabolism (map00250)
* Metabolic pathways (map01100)
* Biosynthesis of secondary metabolites (map01110)
* Biosynthesis of amino acids (map01230)

## Modules
* Urea cycle (M00029)
* Arginine biosynthesis, ornithine => arginine (M00844)
* Arginine biosynthesis, glutamate => acetylcitrulline => arginine (M00845)
* Ornithine-ammonia cycle (M00978)

## Diseases
* Argininosuccinic aciduria (H01028)
* Primary hyperammonemia (Urea cycle disorders) (H01398)

## Functional classification
* KEGG Orthology (KO) > Brite Hierarchies > Protein families: signaling and cellular processes > Exosome
* Enzymes > 4. Lyases > 4.3  Carbon-nitrogen lyases > 4.3.2  Amidine-lyases > 4.3.2.1  argininosuccinate lyase
* Exosome > Exosomal proteins > Exosomal proteins of other body fluids (saliva and urine)

## Genes in model organisms
* Homo sapiens (human): ASL
* Mus musculus (house mouse): Asl
* Drosophila melanogaster (fruit fly): Argl
* Saccharomyces cerevisiae (budding yeast): ARG4
* Arabidopsis thaliana (thale cress): AT5G10920
* Escherichia coli K-12 MG1655: argH
* Bacillus subtilis subsp. subtilis 168: argH
* Rattus norvegicus (rat): Asl
* Danio rerio (zebrafish): asl
* Schizosaccharomyces pombe (fission yeast): arg41, arg7
* Oryza sativa japonica (Japanese rice): 4332596
* Mycobacterium tuberculosis H37Rv: argH
* Pseudomonas aeruginosa PAO1: argH
* Synechocystis sp. PCC 6803: argH

## Cross-references
* COG: COG0165
* GO: 0004056

## References
* Lee HJ et al. Characterization of the multiple forms of duck lens delta-crystallin with endogenous argininosuccinate lyase activity. Arch Biochem Biophys 314:31-8 (1994) PMID:7944404
* Auchincloss AH et al. The argininosuccinate lyase gene of Chlamydomonas reinhardtii: cloning of the cDNA and its characterization as a selectable shuttle marker. Mol Gen Genet 261:21-30 (1999) doi:10.1007/s004380050937
